Text mining of the figure suggests these Homo sapiens genes: BAD, BAX, CALR, EIF2A, ATF4, MTOR

Caption: Nobiletin-induced apoptotic pathway in bladder cancer cells. The anti-cancer effect of nobiletin is mediated by the induction of mitochondria dysfunction and ER stress signaling pathways also involves downregulation of the PI3K/AKT/mTOR pathway.
Paper: Involvement of Mitochondrial Dysfunction, Endoplasmic Reticulum Stress, and the PI3K/AKT/mTOR Pathway in Nobiletin-Induced Apoptosis of Human Bladder Cancer Cells. Yih-Gang Goan, et al. Molecules. 2019 Aug;24(16):2881. PMC6719163, F6
Pathway figure: Nobiletin-induced apoptotic pathway in bladder cancer cells
